EC 3.5.1.41: chitin deacetylase

Reaction catalysed:
- [(1->4)-N-acetyl-beta-D-glucosaminyl](n) + n H2O = chitosan + n acetate
Comments:
- Hydrolyzes the N-acetamido groups of N-acetyl-D-glucosamine residues in chitin.
Class: Hydrolases (EC 3.-.-.-) > Acting on carbon-nitrogen bonds, other than peptide bonds (EC 3.5.-.-) > In linear amides (EC 3.5.1.-)
Rhea reactions: [(1->4)-N-acetyl-beta-D-glucosaminyl](n) + n H2O = chitosan + n acetate (RHEA:10464)
Cofactors recorded on its proteins: Co(2+) (15), Zn(2+) (3)

Swiss-Prot proteins (18 in 11 organisms):
- Amylomyces rouxii (Filamentous fungus) (Mucor rouxii): CDA (P50325)
- Aspergillus nidulans (strain FGSC A4 / ATCC 38163 / CBS 112.46 / NRRL 194 / M139) (Emericella nidulans): cda (Q5AQQ0)
- Bombyx mori (Silk moth): CDA1 (H9J9M0), CDA7 (H9JW44), CDA8 (H9JW43)
- Colletotrichum lindemuthianum (Bean anthracnose fungus) (Glomerella lindemuthiana): CDA (Q6DWK3)
- Cryptococcus deneoformans (strain B-3501A) (Cryptococcus neoformans var. neoformans serotype D): CDA2 (Q55U20), CDA3 (P0CP77)
- Cryptococcus deneoformans (strain JEC21 / ATCC MYA-565) (Cryptococcus neoformans var. neoformans serotype D): CDA3 (P0CP76)
- Cryptococcus neoformans (strain H99 / ATCC 208821 / CBS 10515 / FGSC 9487) (Cryptococcus neoformans var. grubii serotype A): CDA1 (J9VPD7), CDA2 (J9VND2), CDA3 (P82476)
- Pestalotiopsis sp: CDA (A0A1L3THR9)
- Saccharomyces cerevisiae (strain ATCC 204508 / S288c) (Baker's yeast): CDA1 (Q06702), CDA2 (Q06703)
- Trichophyton mentagrophytes (strain ATCC MYA-4681 / CBS 112371) (Arthroderma benhamiae): CDA (D4AM78)
- Verticillium dahliae (strain VdLs.17 / ATCC MYA-4575 / FGSC 10137) (Verticillium wilt): PDA1 (G2X9U7), PDA2 (G2XC45)
